Organism: Shewanella oneidensis (strain ATCC 700550 / JCM 31522 / CIP 106686 / LMG 19005 / NCIMB 14063 / MR-1)

Member: tRNA (guanine-N(7)-)-methyltransferase, gene trmB (SO_3367), UniProt Q8EBX8, EC 2.1.1.33
  guanosine(46) in tRNA + S-adenosyl-L-methionine = N(7)-methylguanosine(46) in tRNA + S-adenosyl-L-homocysteine [RHEA:42708]
  Evidence for the pathway: by sequence model

Pathway: N(7)-methylguanine-tRNA biosynthesis (trna modification) in Shewanella oneidensis (strain ATCC 700550 / JCM 31522 / CIP 106686 / LMG 19005 / NCIMB 14063 / MR-1).
